mycinamicin-IV,NADPH:oxygen oxidoreductase (12,13-epoxidizing)
KEGG reaction R10879

Equation
Mycinamicin IV + NADPH + Oxygen + H+ <=> Mycinamicin I + NADP+ + H2O

Compounds
- H2O (C00001, H2O)
- NADPH (C00005, C21H30N7O17P3)
- NADP+ (C00006, C21H29N7O17P3)
- Oxygen (C00007, O2)
- H+ (C00080, H)
- Mycinamicin I (C18845, C37H61NO12)
- Mycinamicin IV (C18846, C37H61NO11)

Substrate-product pairs
- NADPH / NADP+ (RC00001)
- Mycinamicin I / Mycinamicin IV (RC03295)

Enzymes
- (EC 1.14.13.-)
